Limk2 (MGI:MGI:1197517)
Organism: Mus musculus
Type: Gene Ontology causal activity model

Annotated activities:
- Limk2 acts causally upstream of or within spermatogenesis [mutant phenotype: PMID 11784110]
- Limk2 acts causally upstream of or within head development [mutant phenotype: PMID 26234751]
- Limk2 acts causally upstream of or within protein phosphorylation [mutant phenotype: PMID 11784110]
- Limk2 acts causally upstream of or within cornea development in camera-type eye [mutant phenotype: PMID 26234751]
- Limk2 has protein binding; input Limk1 [physical interaction: PMID 16399995]
- Limk2 has protein kinase activity [mutant phenotype: PMID 11784110]
Other statements:
- Limk2 (located in cis-Golgi network) [direct assay: PMID 16399995]
- Limk2 (located in cytoplasm) [direct assay: PMID 16399995]
- Limk2 (located in nucleus (part of neuron)) [direct assay: PMID 16399995]